Succinate to proprionate conversion

Organism: multiple species (generic pathway)
Source: PANTHER Pathway P02777

Succinyl-CoA can be interconverted to propionyl-CoA utilized in energy production.
Website=www.biocyc.org/Ecoli/Pathways/
Reference: Voet and Voet (textbook) Biochemistry

Steps (the source gives no order; links and order are inferred where one step's product is used by another), forming a cycle whose starting point here is arbitrary:

(1) State transition
Reaction: Propionyl-CoA + succinate -> succinyl-CoA + propionate
Catalyst: Propionyl-CoA:succinate CoA transferase
Followed by: step 2

(2) State transition
Reaction: succinyl-CoA -> L-methylmalonyl-CoA
Catalyst: Methylmalonyl-CoA mutase
Where:
  Methylmalonyl-CoA mutase: family of Homo sapiens MMUT; Bos taurus MMUT; Caenorhabditis elegans mmcm-1; Canis lupus familiaris MMUT; Deinococcus radiodurans R1 = ATCC 13939 = DSM 20539 DR_1084, DR_1189; Halobacterium salinarum NRC-1 mcmA1; Macaca mulatta MMUT; Monodelphis domestica MMUT; Mus musculus Mmut; Mycobacterium tuberculosis H37Rv mutA, mutB; Ornithorhynchus anatinus MMUT; Pan troglodytes MMUT; Rattus norvegicus Mmut; Saccharolobus solfataricus P2 mcmA1; Streptomyces coelicolor A3(2) mutA2, mutA, SCO6472, icmA; Thermococcus kodakarensis KOD1 TK1149
Followed by: step 3

(3) State transition
Reaction: L-methylmalonyl-CoA -> CO2 + Propionyl-CoA
Catalyst: Methylmalonyl-CoA decarboxylase
Where:
  Methylmalonyl-CoA decarboxylase: family of Homo sapiens ECHDC1, PCCB; Bacillus subtilis subsp. subtilis str. 168 yqjD, yngE; Caenorhabditis briggsae A0AAE9FFD2; Caenorhabditis elegans pccb-1; Canis lupus familiaris PCCB; Deinococcus radiodurans R1 = ATCC 13939 = DSM 20539 DR_1316; Dictyostelium discoideum pccB; Escherichia coli K-12 scpB; Halobacterium salinarum NRC-1 mmdA, yngE; Macaca mulatta ECHDC1, PCCB; Mus musculus Pccb, Echdc1; Mycobacterium tuberculosis H37Rv accD4, accD6, accD5; Pan troglodytes PCCB, ECHDC1; Rattus norvegicus Pccb, Echdc1; Saccharolobus solfataricus P2 ppcB; Streptomyces coelicolor A3(2) SCO6284, SCO5535, pccB; Thermococcus kodakarensis KOD1 TK1622; Thermotoga maritima MSB8 TM_0716
Followed by: step 1

Participating genes (3): ECHDC1, MMUT, PCCB